Bisucaberin B
KEGG compound C22916
Also called: Pre-bisucaberin; 3-[(5-{3-[(5-Aminopentyl)(hydroxy)carbamoyl]propanamido}pentyl)(hydroxy)carbamoyl]propanoate

Properties:
- Formula: C18H34N4O7
- Exact mass: 418.2427
- Mol weight: 418.49

Reactions:
- ATP + 2 N1-Hydroxy-N1-succinylcadaverine <=> AMP + Diphosphate + Bisucaberin B (R13318, EC 6.3.2.64)
- ATP + Bisucaberin B <=> AMP + Diphosphate + Bisucaberin (R13319, EC 6.3.2.64)

Pathways:
- Biosynthesis of various siderophores (map00975)

Cross-references:
- PubChem: 497620267
